MNXR96065: L-asparagine transport via ABC system

Reaction: L-asparagine [side 1] + H(+) [side 1] + ADP [side 1] + phosphate [side 1] = L-asparagine [side 2] + ATP [side 1] + H2O [side 1]
Mass and charge balanced. Transport between compartments.
Compounds:
- L-asparagine (MNXM1107821; chebi:58048), C4H8N2O3, charge 0, SMILES NC(=O)C[C@H]([NH3+])C(=O)[O-]
- H(+) (MNXM1; mnx:PROTON), H, charge 1, SMILES [H+]
- ADP (MNXM40333; chebi:456216), C10H12N5O10P2, charge -3, SMILES NC1=NC=NC2=C1N=CN2[C@@H]1O[C@H](COP(=O)([O-])OP(=O)([O-])[O-])[C@@H](O)[C@H]1O
- phosphate (MNXM9; chebi:43474), HO4P, charge -2, SMILES [H]OP(=O)([O-])[O-]
- ATP (MNXM3; chebi:30616), C10H12N5O13P3, charge -4, SMILES NC1=NC=NC2=C1N=CN2[C@@H]1O[C@H](COP(=O)([O-])OP(=O)([O-])OP(=O)([O-])[O-])[C@@H](O)[C@H]1O
- H2O (WATER; mnx:WATER), H2O, charge 0, SMILES [H]O[H]
EC numbers: 3.6.3.21 (Transferred entry: 7.4.2.1)

The same reaction in each source database:
- BiGG ASNabc (L-asparagine transport via ABC system): ADP C10H12N5O10P2 [cytosol] + L-Asparagine [cytosol] + H+ [cytosol] + Phosphate [cytosol] = ATP C10H12N5O13P3 [cytosol] + H2O H2O [cytosol] + L-Asparagine [extracellular]
- BiGG ASNabcpp (L-asparagine transport via ABC system (periplasm)): ADP C10H12N5O10P2 [cytosol] + L-Asparagine [cytosol] + H+ [cytosol] + Phosphate [cytosol] = ATP C10H12N5O13P3 [cytosol] + H2O H2O [cytosol] + L-Asparagine [periplasm]
- ModelSEED rxn08160 (L-asparagine transport via ABC system (periplasm); ASNabcpp; ATP phosphohydrolase (polar-amino-acid-importing); L-asparagine transport via ABC system; L-asparaginetransportviaABCsystem; histidine permease; polar-amino-acid-transporting ATPase): H2O [inside] + ATP [inside] + L-Asparagine [outside] = ADP [inside] + Phosphate [inside] + H+ [inside] + L-Asparagine [inside]
- ModelSEED rxn10144 (ATP phosphohydrolase (polar-amino-acid-importing); 3.6.3.21-RXN.ce.metaexp.ASN_ASN; L-asparagine transport via ABC system; L-asparaginetransportviaABCsystem; histidine permease; polar-amino-acid-transporting ATPase): H2O [inside] + ATP [inside] + L-Asparagine [outside] = ADP [inside] + Phosphate [inside] + H+ [inside] + L-Asparagine [inside]
